NPEPPS (Homo sapiens): relations recorded in Comparative Toxicogenomics Database
Pathway Commons computed the links between genes from records about chemicals. Many just mean that two genes share a chemical or a treatment in the cited papers.

NPEPPS has its expression controlled by INS [PMID 28628672].
NPEPPS has its state changed by AQP7 [PMID 11972053, 32406909]; AQP9 [PMID 11972053, 19341753, 32406909]; AS3MT [PMID 28537708, 32406909]; CTSL [PMID 23968587, 32406909]; GSTO1 [PMID 16930657, 32406909]; OGA; PNP [PMID 12928150, 19248796, 32406909]; SLCO1B1 [PMID 16479312, 32406909].
NPEPPS is affected by (-)-epigallocatechin 3-gallate [PMID 22079256]; 2,3,7,8-tetrachlorodibenzodioxine [PMID 17942748, 20106945, 21496263, 21632981]; 3-isobutyl-1-methyl-7H-xanthine [PMID 28628672]; 4,4'-sulfonyldiphenol [PMID 28628672]; Enterolactone [PMID 19167446]; Resveratrol [PMID 23557933]; Vitamin E [PMID 19244175]; acetylsalicylic acid [PMID 11906190]; afimoxifene [PMID 21233418]; aflatoxin B1 [PMID 27153756]; all-trans-retinoic acid [PMID 23724009, 33167477]; aristolochic acid A [PMID 33212167]; arsenite(3-) [PMID 32406909]; artenimol; atrazine [PMID 22378314]; benzo[a]pyrene [PMID 26238291, 27901495]; benzo[a]pyrene diol epoxide I [PMID 19150397]; benzo[e]pyrene [PMID 30157460]; bisphenol F [PMID 28628672]; cadmium dichloride [PMID 24527689]; copper(II) sulfate [PMID 19549813]; coumestrol [PMID 19167446]; cyclosporin A [PMID 25562108]; dexamethasone [PMID 28628672]; doxorubicin [PMID 29803840].
NPEPPS is affected by enzyme inhibitor [PMID 23301498]; estrogen [PMID 21233418]; gemcitabine [PMID 17039268]; gold molecular entity [PMID 34973136]; hydrogen peroxide [PMID 20044591]; indometacin [PMID 28628672]; ivermectin [PMID 32959892]; menadione [PMID 20044591]; methapyrilene [PMID 30157460]; perfluorooctanoic acid [PMID 22609092]; potassium chromate [PMID 22079256]; testosterone enanthate [PMID 17440010]; torcetrapib [PMID 23228038]; valproic acid [PMID 25979313].
NPEPPS is in a complex with G3BP1.